SALL2 (Homo sapiens): relations recorded in Comparative Toxicogenomics Database
Pathway Commons computed the links between genes from records about chemicals. Many just mean that two genes share a chemical or a treatment in the cited papers.

SALL2 has its expression controlled by FGF2 [PMID 37664457]; INS [PMID 28628672]; NOG [PMID 27188386].
SALL2 is affected by 2-palmitoylglycerol [PMID 37199045]; 3-isobutyl-1-methyl-7H-xanthine [PMID 28628672]; 4,4'-sulfonyldiphenol [PMID 34979203]; Delta(9)-tetrahydrocannabinol [PMID 29691375]; FR900359 [PMID 37730182]; N(alpha)-methyl-L-tryptophan [PMID 31054353]; Resveratrol [PMID 23557933]; aflatoxin B1 [PMID 30157460]; all-trans-retinoic acid [PMID 21934132]; atrazine [PMID 22378314]; benzo[a]pyrene [PMID 27901495]; bis(2-ethylhexyl) phthalate [PMID 31163220]; bisphenol A [PMID 20678512, 25181051, 28628672, 31601247, 37567409, 37664457]; cadmium dichloride [PMID 26472689]; copper(II) sulfate [PMID 19549813]; cyclosporin A [PMID 25562108, 27989131]; dexamethasone [PMID 28628672]; dicrotophos [PMID 28302478]; dorsomorphin [PMID 27188386]; doxorubicin [PMID 29803840]; formaldehyde [PMID 27664576]; hydrogen peroxide [PMID 20044591]; indometacin [PMID 28628672]; leflunomide [PMID 28988120]; nickel atom [PMID 24768652, 25583101].
SALL2 is affected by panobinostat [PMID 26272509, 27188386]; phenylmercury acetate [PMID 26272509, 27188386]; silicon dioxide [PMID 25895662]; trichostatin A [PMID 15901671, 24935251, 26272509, 27188386]; urethane [PMID 28818685]; valproic acid [PMID 15901671, 20546886, 23179753, 24383497, 24935251, 25979313 and 4 more]; vorinostat [PMID 27188386]; zoledronic acid [PMID 24714768].